Caption: Methylation-dependent acyltransfer by fungal PKS-NRPS. (a) Selected γ-methylation containing polyketide–nonribosomal peptide natural products produced from fungi. The final position of the γ-methyl group in the polyketide portion is boxed. (b) Proposed biosynthetic pathway of azaspirene 2 and preaspyridone 3 illustrating the key γ-methyl containing intermediates 4 and 9, respectively. The KS domain of PsoA and ApdA use propionyl-CoA and malonyl-CoA as the starter unit to initiate polyketide synthesis, respectively. Domains labeled with 0 are nonfunctional and are complemented with in trans partners. The white arrow represents one round of Claisen-like chain elongation catalyzed by the KS domain.
Paper: Methylation-Dependent Acyl Transfer between Polyketide Synthase and Nonribosomal Peptide Synthetase Modules in Fungal Natural Product Biosynthesis. Yi Zou, et al. Org Lett. 2014 Dec 19;16(24):6390-6393. PMC4275151, F1
Pathway figure: Methylation-dependent acyltransfer by fungal PKS-NRPS
